Ortholog: Enterobacteriaceae phage exonuclease
KEGG ortholog K01143
Symbol: exo
EC: 3.1.11.3

[Functional classification]
KEGG Orthology (KO) > Brite Hierarchies > Viral protein families > Viral proteins
Enzymes > 3. Hydrolases > 3.1  Acting on ester bonds > 3.1.11  Exodeoxyribonucleases producing 5'-phosphomonoesters > 3.1.11.3  exodeoxyribonuclease (lambda-induced)
Viral proteins > dsDNA viruses (phages) > Escherichia phage

[References]
Sanger F et al. Nucleotide sequence of bacteriophage lambda DNA. J Mol Biol 162:729-73 (1982) PMID:6221115
Zhang J et al. Crystal structures of lambda exonuclease in complex with DNA suggest an electrostatic ratchet mechanism for processivity. Proc Natl Acad Sci U S A 108:11872-7 (2011) doi:10.1073/pnas.1103467108
